Organism: Mus musculus
Source: CORUM
Cell line: 3T3-L1 cells
Purification: coimmunoprecipitation; electron microscopy
Reference: PMID 21730050

Subunits (4):
- Fkbp5 (FK506 binding protein 5): Peptidyl-prolyl cis-trans isomerase FKBP5
- Hsp90aa1 (heat shock protein 90, alpha (cytosolic), class A member 1): Heat shock protein HSP 90-alpha
- Hspa1a (heat shock protein family A (Hsp70) member 1A): Heat shock 70 kDa protein 1A
- Nr3c1 (nuclear receptor subfamily 3, group C, member 1): Glucocorticoid receptor

Complex: Fkbp5-Hsp90aa1-Hspa1a-Nr3c1 complex
Experimental results suggest that the unexpected mitochondrial localization of FKB51 may be related to an antiapoptotic effect.
Functions: mitochondrion; negative regulation of programmed cell death
